Strategies for developing therapeutics for lipid mediators
Lipokines and Thermogenesis. Matthew D Lynes, et al. Endocrinology. 2019 Oct;160(10):2314-2325. PMC6760332, F2

Strategies for developing therapeutics for lipid mediators. Using 12,13-diHOME as an example, we highlight how upstream, on-target, or downstream parts of the biosynthetic pathway could and have been targeted in potential therapeutic strategies to treat human metabolic disease.
